arsenite to oxygen electron transfer (via azurin)

Source: MetaCyc pathway diagram

Processes:
1. H2O [extracellular region] + arsenite [extracellular region] + 2 an oxidized azurin [outer membrane-bounded periplasmic space] => 3 H+ [extracellular region] + 2 a reduced azurin [outer membrane-bounded periplasmic space] + arsenate [extracellular region]
   catalysed by: arsenite oxidoreductase (AioA, AioB)

Identifier: PWY-7429
